MNXR113870: (R)-2-(4-chloro-2-methylphenoxy)propanoate,2-oxoglutarate:oxygen oxidoreductase (pyruvate-forming)

Reaction: 2-methyl-4-chlorophenol (MNXM10180) + CO2 (MNXM13) + pyruvate (MNXM23) + succinate (MNXM25) = 2-oxoglutarate (MNXM1368744) + (R)-2-(4-chloro-2-methylphenoxy)propanoate (MNXM61272) + O2 (MNXM735438)
Mass and charge balanced.
Compounds:
- 2-methyl-4-chlorophenol (MNXM10180; chebi:1800), C7H7ClO, charge 0, SMILES CC1=CC(Cl)=CC=C1O
- CO2 (MNXM13; chebi:16526), CO2, charge 0, SMILES O=C=O
- pyruvate (MNXM23; chebi:15361), C3H3O3, charge -1, SMILES CC(=O)C(=O)[O-]
- succinate (MNXM25; chebi:30031), C4H4O4, charge -2, SMILES O=C([O-])CCC(=O)[O-]
- 2-oxoglutarate (MNXM1368744; chebi:16810), C5H4O5, charge -2, SMILES O=C([O-])CCC(=O)C(=O)[O-]
- (R)-2-(4-chloro-2-methylphenoxy)propanoate (MNXM61272; chebi:75284), C10H10ClO3, charge -1, SMILES CC1=CC(Cl)=CC=C1O[C@H](C)C(=O)[O-]
- O2 (MNXM735438; chebi:15379), O2, charge 0, SMILES O=O
EC numbers: 1.14.11.44 ((R)-dichlorprop dioxygenase (2-oxoglutarate))

The same reaction in each source database:
- KEGG R10539 ((R)-2-(4-chloro-2-methylphenoxy)propanoate,2-oxoglutarate:oxygen oxidoreductase (pyruvate-forming)): Mecoprop-P + 2-Oxoglutarate + Oxygen <=> 4-Chloro-2-methylphenol + Pyruvate + Succinate + CO2
- MetaCyc RXN-14822: (R)-mecoprop + 2-oxoglutarate + dioxygen => 2-methyl-4-chlorophenol + pyruvate + succinate + CO2
- Rhea 37815: (R)-2-(4-chloro-2-methylphenoxy)propanoate + 2-oxoglutarate + O2 = 2-methyl-4-chlorophenol + pyruvate + succinate + CO2
- ModelSEED rxn40310 ((R)-2-(4-chloro-2-methylphenoxy)propanoate,2-oxoglutarate:oxygen oxidoreductase (pyruvate-forming)): O2 + 2-Oxoglutarate + Mecoprop-P = CO2 + Pyruvate + Succinate + 4-Chloro-2-methylphenol
